QorR - Micrococcineae
Micrococcineae, RegPrecise 3

Biological process: Energy metabolism
Regulator family: HxlR
Regulator type: Transcription factor
Regulation mode: repressor
Genomes: Janibacter sp. HTCC2649 (2 genes); Kocuria rhizophila DC2201 (1 genes); Clavibacter michiganensis subsp. michiganensis NCPPB 382 (1 genes); Arthrobacter chlorophenolicus A6 (2 genes)
Most common sites: CGTACCTTACTTCAAAGTGGG, CCCACTTTGAAGTAAGGTACG, AGTGCCTTACTGCGAAGTGCG, TGTACCTTCCGTCAAGGACCC, CCCACTTTCTGGTAAGTTGTG, CGCACTTTGAAGTAAGGTACT

Regulated gene orthologs, most conserved first:
- qorB (Quinone oxidoreductase 2, NAD(P)H dependent (EC 1.6.5.2)): 3 of 4 genomes (JNB_06534, KRH_16940, Achl_0581)
- qorR (Redox-sensing transcriptional regulator QorR, HxlR family): 3 of 4 genomes (JNB_06539, CMM_2832, Achl_0580)
